Possible Homo sapiens genes, matched automatically to the figure's text: BIN2, ADM, YME1L1, MAPK1, MAPK3, MAPK11, MAPK12, MAPK13, MAPK14, MAPK8, MAPK9, MAPK10, BDKRB2, CYBA, CYBB, DUOX1, DUOX2, NCF1, NCF2, NCF4, NOX1, NOX3, NOX4, NOX5, RAC1, DECR1, MAP2K1, MAP2K4, CALM1, CALM2, CALM3, KRIT1, CAMKMT, NOS1, NOS2, NOS3, MAP2K3, TBX1, CDKN2A, MAP3K1, PLA2G15, ACSS2, ACCS, TMEM37, CD200

Caption: Major pathways related to induced disease resistance of table grapes. (A): Plant–pathogen interaction pathway, (B): Plant MAPK signaling pathway, (C): Plant hormone signal transduction pathway, (D): Pathway of glutathione metabolism, (E): Pathway of phenylalanine, tyrosine, and tryptophan biosynthesis, and (F): Pathway of flavonoid biosynthesis. The genes with the red color are all up-regulated, the genes with the green color are all down-regulated, and the genes with the blue color are mix-regulated.
Paper: Transcriptome Characterization and Expression Profiles of Disease Defense-Related Genes of Table Grapes in Response to Pichia anomala Induced with Chitosan. Wanying Hu, et al. Foods. 2021 Jul;10(7):1451. PMC8303751, F6a
Pathway figure: Transcriptome Characterization and Expression Profiles of Disease Defense-Related Genes of Table Grapes in Response to Pichia anomala Induced with Chitosan
